Left side:
- L-serine [L-serine zwitterion] (inside): CHEBI:33384; formula C3H7NO3, charge 0; SMILES [NH3+][C@@H](CO)C(=O)[O-]
- L-glutamine [L-glutamine zwitterion] (outside): CHEBI:58359; formula C5H10N2O3, charge 0; SMILES NC(=O)CC[C@H]([NH3+])C(=O)[O-]
- Na(+) [sodium(1+)] (outside): CHEBI:29101; formula Na, charge 1; SMILES [Na+]
Right side:
- L-serine [L-serine zwitterion] (outside): CHEBI:33384; formula C3H7NO3, charge 0; SMILES [NH3+][C@@H](CO)C(=O)[O-]
- L-glutamine [L-glutamine zwitterion] (inside): CHEBI:58359; formula C5H10N2O3, charge 0; SMILES NC(=O)CC[C@H]([NH3+])C(=O)[O-]
- Na(+) [sodium(1+)] (inside): CHEBI:29101; formula Na, charge 1; SMILES [Na+]
Reaction SMILES (left to right): [NH3+][C@@H](CO)C(=O)[O-].NC(=O)CC[C@H]([NH3+])C(=O)[O-].[Na+]>>[NH3+][C@@H](CO)C(=O)[O-].NC(=O)CC[C@H]([NH3+])C(=O)[O-].[Na+]
Status: approved, transport across a membrane, chemically balanced.

Enzymes curated in Swiss-Prot (6 proteins, 6 organisms):
- Homo sapiens (Human): SLC1A5, Neutral amino acid transporter B(0) (Q15758; experimental; PMID:23756778, PMID:29872227, PMID:34741534)
- Bos taurus (Bovine): SLC1A5, Neutral amino acid transporter B(0) (Q95JC7; by similarity)
- Macaca fascicularis (Crab-eating macaque) (Cynomolgus monkey): SLC1A5, Neutral amino acid transporter B(0) (Q4R8W8; by similarity)
- Mus musculus (Mouse): Slc1a5, Neutral amino acid transporter B(0) (P51912; by similarity)
- Oryctolagus cuniculus (Rabbit): SLC1A5, Neutral amino acid transporter B(0) (O19105; by similarity)
- Rattus norvegicus (Rat): Slc1a5, Neutral amino acid transporter B(0) (D3ZJ25; by similarity)

Literature: PMID:23756778

These participants make up RHEA:70855: L-serine(in) + L-glutamine(out) + Na(+)(out) = L-serine(out) + L-glutamine(in) + Na(+)(in)
